Caption: A detailed biosynthesis pathway of various biomolecules involved in bacterial cellulose synthesis of K. xylinus.
Paper: Biochemistry, Synthesis, and Applications of Bacterial Cellulose: A Review. Snehasish Mishra, et al. Front Bioeng Biotechnol. 2022;10:780409. PMC8964354, F1
Pathway figure: Biochemistry, Synthesis, and Applications of Bacterial Cellulose: A Review
